Caption: CSE is regulated by the transcription factor, ATF4 which is activated by amino acid starvation or during the unfolded protein response, leading to increased H2S synthesis (red arrow). Under hypoxia, NOS and heme oxygenase are induced leading to •NO and CO biosynthesis, respectively, which inhibit CBS, a hemeprotein, leading to reduced cystathionine. Under these conditions, the transsulfuration pathway enzymes switch metabolite tracks from the canonical cystathionine and cysteine producing reactions (white arrows) to H2S biogenesis primarily by CSE (red arrow). Thus, the three cellular triggers shown here have the potential to upregulate synthesis of the ETC gas regulators, H2S and •NO. Cyst denotes cystathionine.
Paper: Gas regulation of complex II reversal via electron shunting to fumarate in the mammalian ETC. Ruma Banerjee, et al. Trends Biochem Sci. ;47(8):689-698. PMC9288524, F4
Pathway figure: Gas modulator synthesis
